Compound: Isopimaradienol
KEGG compound C18221

[Properties]
  Formula: C20H32O
  Exact mass: 288.2453
  Mol weight: 288.47

[Reactions]
  Isopimara-7,15-diene <=> Isopimaradienol (R09112, EC 1.14.13.-)
  Isopimaradienol <=> Isopimaradienal (R09113, EC 1.14.13.-)

[Pathways]
  Diterpenoid biosynthesis (map00904)
  Biosynthesis of secondary metabolites (map01110)

[Classification]
  Lipids > PR  Prenol lipids > PR01 Isoprenoids > PR0104 C20 isoprenoids (diterpenes) > PR010408 Pimarane diterpenoids

[Cross-references]
  PubChem: 103061403
  LIPIDMAPS: LMPR0104080008
